Relations of Homo sapiens OR10J1 in Comparative Toxicogenomics Database, through Pathway Commons
This database curates links between chemicals and genes. Its gene-to-gene pairs are inferred by rule, often only because both genes are linked to the same chemical, so the cited papers may not show a direct effect.

OR10J1 is affected by CGP 52608 [PMID 28238834]; aflatoxin B1 [PMID 27153756]; amphotericin B [PMID 28534445]; benzo[a]pyrene [PMID 27901495]; cadmium atom [PMID 24376830]; levonorgestrel [PMID 19074003]; testosterone undecanoate [PMID 19074003].
OR10J1 is in a complex with RORA.